COA4 (coiled-coil-helix-coiled-coil-helix domain containing 8)
Signalling relations curated in SPIKE. Organism: Homo sapiens.

- Upstream: MYC activates (+) COA4 by transcription regulation. MYC putative target genes [Zeller 2006, PMID 17093053]